Relations of Homo sapiens 13-cis-retinal in Recon X, through Pathway Commons
The pairs below are inferred automatically from reactions and complexes. Any citations are for those, not for the pair itself.

13-cis-retinal is produced from all-trans-retinoate [PMID 10559215]; all-trans-retinol [PMID 9115228]; isotretinoin [PMID 10559215, 11007799, 11606944]; retinal [PMID 9647871].
13-cis-retinal is used to produce all-trans-retinoate [PMID 10559215]; all-trans-retinol [PMID 9115228]; isotretinoin [PMID 10559215, 11007799, 11606944]; retinal [PMID 9647871].